Curated chemical-gene interactions, Comparative Toxicogenomics Database (part 1 of 16)
Organism: Mus musculus

The compound results in increased expression of mRNA:
- Alpl, Bglap (PMID 25795401)

Interactions in context:
- [2,4,4'-trichlorobiphenyl co-treated with the compound co-treated with 2,4,5,2',5'-pentachlorobiphenyl co-treated with 2,2',3',4,4',5-hexachlorobiphenyl co-treated with 2,4,5,2',4',5'-hexachlorobiphenyl co-treated with PCB 180] results in increased expression of ABCA13 mRNA (PMID 25510870)
- [2,4,4'-trichlorobiphenyl co-treated with the compound co-treated with 2,4,5,2',5'-pentachlorobiphenyl co-treated with 2,2',3',4,4',5-hexachlorobiphenyl co-treated with 2,4,5,2',4',5'-hexachlorobiphenyl co-treated with PCB 180] results in decreased expression of ABCA8A mRNA (PMID 25510870)
- [2,4,4'-trichlorobiphenyl co-treated with the compound co-treated with 2,4,5,2',5'-pentachlorobiphenyl co-treated with 2,2',3',4,4',5-hexachlorobiphenyl co-treated with 2,4,5,2',4',5'-hexachlorobiphenyl co-treated with PCB 180] results in increased expression of ABCB1A mRNA (PMID 25510870)
- [2,4,4'-trichlorobiphenyl co-treated with the compound co-treated with 2,4,5,2',5'-pentachlorobiphenyl co-treated with 2,2',3',4,4',5-hexachlorobiphenyl co-treated with 2,4,5,2',4',5'-hexachlorobiphenyl co-treated with PCB 180] results in decreased expression of ABCC2 mRNA (PMID 25510870)
- [2,4,4'-trichlorobiphenyl co-treated with the compound co-treated with 2,4,5,2',5'-pentachlorobiphenyl co-treated with 2,2',3',4,4',5-hexachlorobiphenyl co-treated with 2,4,5,2',4',5'-hexachlorobiphenyl co-treated with PCB 180] results in decreased expression of ABCG5 mRNA (PMID 25510870)
- [2,4,4'-trichlorobiphenyl co-treated with the compound co-treated with 2,4,5,2',5'-pentachlorobiphenyl co-treated with 2,2',3',4,4',5-hexachlorobiphenyl co-treated with 2,4,5,2',4',5'-hexachlorobiphenyl co-treated with PCB 180] results in decreased expression of ABHD1 mRNA (PMID 25510870)
- [2,4,4'-trichlorobiphenyl co-treated with the compound co-treated with 2,4,5,2',5'-pentachlorobiphenyl co-treated with 2,2',3',4,4',5-hexachlorobiphenyl co-treated with 2,4,5,2',4',5'-hexachlorobiphenyl co-treated with PCB 180] results in decreased expression of ABLIM1 mRNA (PMID 25510870)
- [2,4,4'-trichlorobiphenyl co-treated with the compound co-treated with 2,4,5,2',5'-pentachlorobiphenyl co-treated with 2,2',3',4,4',5-hexachlorobiphenyl co-treated with 2,4,5,2',4',5'-hexachlorobiphenyl co-treated with PCB 180] results in decreased expression of ABR mRNA (PMID 25510870)
- [2,4,4'-trichlorobiphenyl co-treated with the compound co-treated with 2,4,5,2',5'-pentachlorobiphenyl co-treated with 2,2',3',4,4',5-hexachlorobiphenyl co-treated with 2,4,5,2',4',5'-hexachlorobiphenyl co-treated with PCB 180] results in decreased expression of ACACB mRNA (PMID 25510870)
- [2,4,4'-trichlorobiphenyl co-treated with the compound co-treated with 2,4,5,2',5'-pentachlorobiphenyl co-treated with 2,2',3',4,4',5-hexachlorobiphenyl co-treated with 2,4,5,2',4',5'-hexachlorobiphenyl co-treated with PCB 180] results in decreased expression of ACER1 mRNA (PMID 25510870)
- [2,4,4'-trichlorobiphenyl co-treated with the compound co-treated with 2,4,5,2',5'-pentachlorobiphenyl co-treated with 2,2',3',4,4',5-hexachlorobiphenyl co-treated with 2,4,5,2',4',5'-hexachlorobiphenyl co-treated with PCB 180] results in decreased expression of ACOT4 mRNA (PMID 25510870)
- [2,4,4'-trichlorobiphenyl co-treated with the compound co-treated with 2,4,5,2',5'-pentachlorobiphenyl co-treated with 2,2',3',4,4',5-hexachlorobiphenyl co-treated with 2,4,5,2',4',5'-hexachlorobiphenyl co-treated with PCB 180] results in decreased expression of ACOX3 mRNA (PMID 25510870)
- [2,4,4'-trichlorobiphenyl co-treated with the compound co-treated with 2,4,5,2',5'-pentachlorobiphenyl co-treated with 2,2',3',4,4',5-hexachlorobiphenyl co-treated with 2,4,5,2',4',5'-hexachlorobiphenyl co-treated with PCB 180] results in decreased expression of ACP7 mRNA (PMID 25510870)
- [2,4,4'-trichlorobiphenyl co-treated with the compound co-treated with 2,4,5,2',5'-pentachlorobiphenyl co-treated with 2,2',3',4,4',5-hexachlorobiphenyl co-treated with 2,4,5,2',4',5'-hexachlorobiphenyl co-treated with PCB 180] results in increased expression of ACRBP mRNA (PMID 25510870)
- [2,4,4'-trichlorobiphenyl co-treated with the compound co-treated with 2,4,5,2',5'-pentachlorobiphenyl co-treated with 2,2',3',4,4',5-hexachlorobiphenyl co-treated with 2,4,5,2',4',5'-hexachlorobiphenyl co-treated with PCB 180] results in decreased expression of ACSL6 mRNA (PMID 25510870)
- [2,4,4'-trichlorobiphenyl co-treated with the compound co-treated with 2,4,5,2',5'-pentachlorobiphenyl co-treated with 2,2',3',4,4',5-hexachlorobiphenyl co-treated with 2,4,5,2',4',5'-hexachlorobiphenyl co-treated with PCB 180] results in decreased expression of ACSS3 mRNA (PMID 25510870)
- [2,4,4'-trichlorobiphenyl co-treated with the compound co-treated with 2,4,5,2',5'-pentachlorobiphenyl co-treated with 2,2',3',4,4',5-hexachlorobiphenyl co-treated with 2,4,5,2',4',5'-hexachlorobiphenyl co-treated with PCB 180] results in increased expression of ACTBL2 mRNA (PMID 25510870)
- [2,4,4'-trichlorobiphenyl co-treated with the compound co-treated with 2,4,5,2',5'-pentachlorobiphenyl co-treated with 2,2',3',4,4',5-hexachlorobiphenyl co-treated with 2,4,5,2',4',5'-hexachlorobiphenyl co-treated with PCB 180] results in increased expression of ACTC1 mRNA (PMID 25510870)
- [2,4,4'-trichlorobiphenyl co-treated with the compound co-treated with 2,4,5,2',5'-pentachlorobiphenyl co-treated with 2,2',3',4,4',5-hexachlorobiphenyl co-treated with 2,4,5,2',4',5'-hexachlorobiphenyl co-treated with PCB 180] results in decreased expression of ACTR3B mRNA (PMID 25510870)
- [2,4,4'-trichlorobiphenyl co-treated with the compound co-treated with 2,4,5,2',5'-pentachlorobiphenyl co-treated with 2,2',3',4,4',5-hexachlorobiphenyl co-treated with 2,4,5,2',4',5'-hexachlorobiphenyl co-treated with PCB 180] results in increased expression of ACVR2B mRNA (PMID 25510870)
- [2,4,4'-trichlorobiphenyl co-treated with the compound co-treated with 2,4,5,2',5'-pentachlorobiphenyl co-treated with 2,2',3',4,4',5-hexachlorobiphenyl co-treated with 2,4,5,2',4',5'-hexachlorobiphenyl co-treated with PCB 180] results in decreased expression of ADAM12 mRNA (PMID 25510870)
- [2,4,4'-trichlorobiphenyl co-treated with the compound co-treated with 2,4,5,2',5'-pentachlorobiphenyl co-treated with 2,2',3',4,4',5-hexachlorobiphenyl co-treated with 2,4,5,2',4',5'-hexachlorobiphenyl co-treated with PCB 180] results in decreased expression of ADAM22 mRNA (PMID 25510870)
- [2,4,4'-trichlorobiphenyl co-treated with the compound co-treated with 2,4,5,2',5'-pentachlorobiphenyl co-treated with 2,2',3',4,4',5-hexachlorobiphenyl co-treated with 2,4,5,2',4',5'-hexachlorobiphenyl co-treated with PCB 180] results in decreased expression of ADAM25 mRNA (PMID 25510870)
- [2,4,4'-trichlorobiphenyl co-treated with the compound co-treated with 2,4,5,2',5'-pentachlorobiphenyl co-treated with 2,2',3',4,4',5-hexachlorobiphenyl co-treated with 2,4,5,2',4',5'-hexachlorobiphenyl co-treated with PCB 180] results in decreased expression of ADAM32 mRNA (PMID 25510870)
- [2,4,4'-trichlorobiphenyl co-treated with the compound co-treated with 2,4,5,2',5'-pentachlorobiphenyl co-treated with 2,2',3',4,4',5-hexachlorobiphenyl co-treated with 2,4,5,2',4',5'-hexachlorobiphenyl co-treated with PCB 180] results in increased expression of ADAM8 mRNA (PMID 25510870)
- [2,4,4'-trichlorobiphenyl co-treated with the compound co-treated with 2,4,5,2',5'-pentachlorobiphenyl co-treated with 2,2',3',4,4',5-hexachlorobiphenyl co-treated with 2,4,5,2',4',5'-hexachlorobiphenyl co-treated with PCB 180] results in increased expression of ADAMTS7 mRNA (PMID 25510870)
- [2,4,4'-trichlorobiphenyl co-treated with the compound co-treated with 2,4,5,2',5'-pentachlorobiphenyl co-treated with 2,2',3',4,4',5-hexachlorobiphenyl co-treated with 2,4,5,2',4',5'-hexachlorobiphenyl co-treated with PCB 180] results in decreased expression of ADAT2 mRNA (PMID 25510870)
- [2,4,4'-trichlorobiphenyl co-treated with the compound co-treated with 2,4,5,2',5'-pentachlorobiphenyl co-treated with 2,2',3',4,4',5-hexachlorobiphenyl co-treated with 2,4,5,2',4',5'-hexachlorobiphenyl co-treated with PCB 180] results in decreased expression of ADCY10 mRNA (PMID 25510870)
- [2,4,4'-trichlorobiphenyl co-treated with the compound co-treated with 2,4,5,2',5'-pentachlorobiphenyl co-treated with 2,2',3',4,4',5-hexachlorobiphenyl co-treated with 2,4,5,2',4',5'-hexachlorobiphenyl co-treated with PCB 180] results in increased expression of ADGRF5 mRNA (PMID 25510870)
- [2,4,4'-trichlorobiphenyl co-treated with the compound co-treated with 2,4,5,2',5'-pentachlorobiphenyl co-treated with 2,2',3',4,4',5-hexachlorobiphenyl co-treated with 2,4,5,2',4',5'-hexachlorobiphenyl co-treated with PCB 180] results in decreased expression of ADGRG3 mRNA (PMID 25510870)
- [2,4,4'-trichlorobiphenyl co-treated with the compound co-treated with 2,4,5,2',5'-pentachlorobiphenyl co-treated with 2,2',3',4,4',5-hexachlorobiphenyl co-treated with 2,4,5,2',4',5'-hexachlorobiphenyl co-treated with PCB 180] results in increased expression of ADGRL4 mRNA (PMID 25510870)
- [2,4,4'-trichlorobiphenyl co-treated with the compound co-treated with 2,4,5,2',5'-pentachlorobiphenyl co-treated with 2,2',3',4,4',5-hexachlorobiphenyl co-treated with 2,4,5,2',4',5'-hexachlorobiphenyl co-treated with PCB 180] results in decreased expression of ADHFE1 mRNA (PMID 25510870)
- [2,4,4'-trichlorobiphenyl co-treated with the compound co-treated with 2,4,5,2',5'-pentachlorobiphenyl co-treated with 2,2',3',4,4',5-hexachlorobiphenyl co-treated with 2,4,5,2',4',5'-hexachlorobiphenyl co-treated with PCB 180] results in increased expression of ADIPOQ mRNA (PMID 25510870)
- [2,4,4'-trichlorobiphenyl co-treated with the compound co-treated with 2,4,5,2',5'-pentachlorobiphenyl co-treated with 2,2',3',4,4',5-hexachlorobiphenyl co-treated with 2,4,5,2',4',5'-hexachlorobiphenyl co-treated with PCB 180] results in decreased expression of ADM2 mRNA (PMID 25510870)
- [2,4,4'-trichlorobiphenyl co-treated with the compound co-treated with 2,4,5,2',5'-pentachlorobiphenyl co-treated with 2,2',3',4,4',5-hexachlorobiphenyl co-treated with 2,4,5,2',4',5'-hexachlorobiphenyl co-treated with PCB 180] results in increased expression of AFAP1 mRNA (PMID 25510870)
- [2,4,4'-trichlorobiphenyl co-treated with the compound co-treated with 2,4,5,2',5'-pentachlorobiphenyl co-treated with 2,2',3',4,4',5-hexachlorobiphenyl co-treated with 2,4,5,2',4',5'-hexachlorobiphenyl co-treated with PCB 180] results in decreased expression of AGAP2 mRNA (PMID 25510870)
- [2,4,4'-trichlorobiphenyl co-treated with the compound co-treated with 2,4,5,2',5'-pentachlorobiphenyl co-treated with 2,2',3',4,4',5-hexachlorobiphenyl co-treated with 2,4,5,2',4',5'-hexachlorobiphenyl co-treated with PCB 180] results in decreased expression of AGBL2 mRNA (PMID 25510870)
- [2,4,4'-trichlorobiphenyl co-treated with the compound co-treated with 2,4,5,2',5'-pentachlorobiphenyl co-treated with 2,2',3',4,4',5-hexachlorobiphenyl co-treated with 2,4,5,2',4',5'-hexachlorobiphenyl co-treated with PCB 180] results in increased expression of AGO4 mRNA (PMID 25510870)
- [2,4,4'-trichlorobiphenyl co-treated with the compound co-treated with 2,4,5,2',5'-pentachlorobiphenyl co-treated with 2,2',3',4,4',5-hexachlorobiphenyl co-treated with 2,4,5,2',4',5'-hexachlorobiphenyl co-treated with PCB 180] results in increased expression of AGTR1A mRNA (PMID 25510870)
- [2,4,4'-trichlorobiphenyl co-treated with the compound co-treated with 2,4,5,2',5'-pentachlorobiphenyl co-treated with 2,2',3',4,4',5-hexachlorobiphenyl co-treated with 2,4,5,2',4',5'-hexachlorobiphenyl co-treated with PCB 180] results in decreased expression of AGXT2 mRNA (PMID 25510870)
- [2,4,4'-trichlorobiphenyl co-treated with the compound co-treated with 2,4,5,2',5'-pentachlorobiphenyl co-treated with 2,2',3',4,4',5-hexachlorobiphenyl co-treated with 2,4,5,2',4',5'-hexachlorobiphenyl co-treated with PCB 180] results in increased expression of AHCY mRNA (PMID 25510870)
- the compound binds to and results in decreased activity of AHR protein (PMID 12051995)
- the compound inhibits the reaction [Tetrachlorodibenzodioxin results in increased activity of and results in increased localization of AHR protein] (PMID 12628580)
- [2,4,4'-trichlorobiphenyl co-treated with the compound co-treated with 2,4,5,2',5'-pentachlorobiphenyl co-treated with 2,2',3',4,4',5-hexachlorobiphenyl co-treated with 2,4,5,2',4',5'-hexachlorobiphenyl co-treated with PCB 180] results in decreased expression of AIPL1 mRNA (PMID 25510870)
- [2,4,4'-trichlorobiphenyl co-treated with the compound co-treated with 2,4,5,2',5'-pentachlorobiphenyl co-treated with 2,2',3',4,4',5-hexachlorobiphenyl co-treated with 2,4,5,2',4',5'-hexachlorobiphenyl co-treated with PCB 180] results in decreased expression of AJAP1 mRNA (PMID 25510870)
- [2,4,4'-trichlorobiphenyl co-treated with the compound co-treated with 2,4,5,2',5'-pentachlorobiphenyl co-treated with 2,2',3',4,4',5-hexachlorobiphenyl co-treated with 2,4,5,2',4',5'-hexachlorobiphenyl co-treated with PCB 180] results in decreased expression of AK1 mRNA (PMID 25510870)
- [2,4,4'-trichlorobiphenyl co-treated with the compound co-treated with 2,4,5,2',5'-pentachlorobiphenyl co-treated with 2,2',3',4,4',5-hexachlorobiphenyl co-treated with 2,4,5,2',4',5'-hexachlorobiphenyl co-treated with PCB 180] results in decreased expression of AKAP10 mRNA (PMID 25510870)
- [2,4,4'-trichlorobiphenyl co-treated with the compound co-treated with 2,4,5,2',5'-pentachlorobiphenyl co-treated with 2,2',3',4,4',5-hexachlorobiphenyl co-treated with 2,4,5,2',4',5'-hexachlorobiphenyl co-treated with PCB 180] results in increased expression of AKAP9 mRNA (PMID 25510870)
- [2,4,4'-trichlorobiphenyl co-treated with the compound co-treated with 2,4,5,2',5'-pentachlorobiphenyl co-treated with 2,2',3',4,4',5-hexachlorobiphenyl co-treated with 2,4,5,2',4',5'-hexachlorobiphenyl co-treated with PCB 180] results in decreased expression of AKR1B7 mRNA (PMID 25510870)
- [2,4,4'-trichlorobiphenyl co-treated with the compound co-treated with 2,4,5,2',5'-pentachlorobiphenyl co-treated with 2,2',3',4,4',5-hexachlorobiphenyl co-treated with 2,4,5,2',4',5'-hexachlorobiphenyl co-treated with PCB 180] results in decreased expression of AKR1C20 mRNA (PMID 25510870)
- [2,4,4'-trichlorobiphenyl co-treated with the compound co-treated with 2,4,5,2',5'-pentachlorobiphenyl co-treated with 2,2',3',4,4',5-hexachlorobiphenyl co-treated with 2,4,5,2',4',5'-hexachlorobiphenyl co-treated with PCB 180] results in decreased expression of AKT3 mRNA (PMID 25510870)
- [2,4,4'-trichlorobiphenyl co-treated with the compound co-treated with 2,4,5,2',5'-pentachlorobiphenyl co-treated with 2,2',3',4,4',5-hexachlorobiphenyl co-treated with 2,4,5,2',4',5'-hexachlorobiphenyl co-treated with PCB 180] results in increased expression of ALDH18A1 mRNA (PMID 25510870)
- [2,4,4'-trichlorobiphenyl co-treated with the compound co-treated with 2,4,5,2',5'-pentachlorobiphenyl co-treated with 2,2',3',4,4',5-hexachlorobiphenyl co-treated with 2,4,5,2',4',5'-hexachlorobiphenyl co-treated with PCB 180] results in increased expression of ALG13 mRNA (PMID 25510870)
- [2,4,4'-trichlorobiphenyl co-treated with the compound co-treated with 2,4,5,2',5'-pentachlorobiphenyl co-treated with 2,2',3',4,4',5-hexachlorobiphenyl co-treated with 2,4,5,2',4',5'-hexachlorobiphenyl co-treated with PCB 180] results in decreased expression of ALS2 mRNA (PMID 25510870)
- [2,4,4'-trichlorobiphenyl co-treated with the compound co-treated with 2,4,5,2',5'-pentachlorobiphenyl co-treated with 2,2',3',4,4',5-hexachlorobiphenyl co-treated with 2,4,5,2',4',5'-hexachlorobiphenyl co-treated with PCB 180] results in decreased expression of AMER3 mRNA (PMID 25510870)
- [2,4,4'-trichlorobiphenyl co-treated with the compound co-treated with 2,4,5,2',5'-pentachlorobiphenyl co-treated with 2,2',3',4,4',5-hexachlorobiphenyl co-treated with 2,4,5,2',4',5'-hexachlorobiphenyl co-treated with PCB 180] results in decreased expression of AMH mRNA (PMID 25510870)
- [2,4,4'-trichlorobiphenyl co-treated with the compound co-treated with 2,4,5,2',5'-pentachlorobiphenyl co-treated with 2,2',3',4,4',5-hexachlorobiphenyl co-treated with 2,4,5,2',4',5'-hexachlorobiphenyl co-treated with PCB 180] results in decreased expression of ANGPTL3 mRNA (PMID 25510870)
- [2,4,4'-trichlorobiphenyl co-treated with the compound co-treated with 2,4,5,2',5'-pentachlorobiphenyl co-treated with 2,2',3',4,4',5-hexachlorobiphenyl co-treated with 2,4,5,2',4',5'-hexachlorobiphenyl co-treated with PCB 180] results in decreased expression of ANK1 mRNA (PMID 25510870)
- [2,4,4'-trichlorobiphenyl co-treated with the compound co-treated with 2,4,5,2',5'-pentachlorobiphenyl co-treated with 2,2',3',4,4',5-hexachlorobiphenyl co-treated with 2,4,5,2',4',5'-hexachlorobiphenyl co-treated with PCB 180] results in increased expression of ANKLE1 mRNA (PMID 25510870)
- [2,4,4'-trichlorobiphenyl co-treated with the compound co-treated with 2,4,5,2',5'-pentachlorobiphenyl co-treated with 2,2',3',4,4',5-hexachlorobiphenyl co-treated with 2,4,5,2',4',5'-hexachlorobiphenyl co-treated with PCB 180] results in decreased expression of ANKRD12 mRNA (PMID 25510870)
- [2,4,4'-trichlorobiphenyl co-treated with the compound co-treated with 2,4,5,2',5'-pentachlorobiphenyl co-treated with 2,2',3',4,4',5-hexachlorobiphenyl co-treated with 2,4,5,2',4',5'-hexachlorobiphenyl co-treated with PCB 180] results in decreased expression of ANKRD22 mRNA (PMID 25510870)
- [2,4,4'-trichlorobiphenyl co-treated with the compound co-treated with 2,4,5,2',5'-pentachlorobiphenyl co-treated with 2,2',3',4,4',5-hexachlorobiphenyl co-treated with 2,4,5,2',4',5'-hexachlorobiphenyl co-treated with PCB 180] results in decreased expression of ANKRD34A mRNA (PMID 25510870)
- [2,4,4'-trichlorobiphenyl co-treated with the compound co-treated with 2,4,5,2',5'-pentachlorobiphenyl co-treated with 2,2',3',4,4',5-hexachlorobiphenyl co-treated with 2,4,5,2',4',5'-hexachlorobiphenyl co-treated with PCB 180] results in decreased expression of ANKRD40 mRNA (PMID 25510870)
- [2,4,4'-trichlorobiphenyl co-treated with the compound co-treated with 2,4,5,2',5'-pentachlorobiphenyl co-treated with 2,2',3',4,4',5-hexachlorobiphenyl co-treated with 2,4,5,2',4',5'-hexachlorobiphenyl co-treated with PCB 180] results in decreased expression of ANKS1B mRNA (PMID 25510870)
- [2,4,4'-trichlorobiphenyl co-treated with the compound co-treated with 2,4,5,2',5'-pentachlorobiphenyl co-treated with 2,2',3',4,4',5-hexachlorobiphenyl co-treated with 2,4,5,2',4',5'-hexachlorobiphenyl co-treated with PCB 180] results in decreased expression of ANO10 mRNA (PMID 25510870)
- [2,4,4'-trichlorobiphenyl co-treated with the compound co-treated with 2,4,5,2',5'-pentachlorobiphenyl co-treated with 2,2',3',4,4',5-hexachlorobiphenyl co-treated with 2,4,5,2',4',5'-hexachlorobiphenyl co-treated with PCB 180] results in decreased expression of ANO3 mRNA (PMID 25510870)
- [2,4,4'-trichlorobiphenyl co-treated with the compound co-treated with 2,4,5,2',5'-pentachlorobiphenyl co-treated with 2,2',3',4,4',5-hexachlorobiphenyl co-treated with 2,4,5,2',4',5'-hexachlorobiphenyl co-treated with PCB 180] results in increased expression of ANTXR2 mRNA (PMID 25510870)
- [2,4,4'-trichlorobiphenyl co-treated with the compound co-treated with 2,4,5,2',5'-pentachlorobiphenyl co-treated with 2,2',3',4,4',5-hexachlorobiphenyl co-treated with 2,4,5,2',4',5'-hexachlorobiphenyl co-treated with PCB 180] results in increased expression of AP4E1 mRNA (PMID 25510870)
- [2,4,4'-trichlorobiphenyl co-treated with the compound co-treated with 2,4,5,2',5'-pentachlorobiphenyl co-treated with 2,2',3',4,4',5-hexachlorobiphenyl co-treated with 2,4,5,2',4',5'-hexachlorobiphenyl co-treated with PCB 180] results in decreased expression of APOD mRNA (PMID 25510870)
- [2,4,4'-trichlorobiphenyl co-treated with the compound co-treated with 2,4,5,2',5'-pentachlorobiphenyl co-treated with 2,2',3',4,4',5-hexachlorobiphenyl co-treated with 2,4,5,2',4',5'-hexachlorobiphenyl co-treated with PCB 180] results in decreased expression of APOL8 mRNA (PMID 25510870)
- [2,4,4'-trichlorobiphenyl co-treated with the compound co-treated with 2,4,5,2',5'-pentachlorobiphenyl co-treated with 2,2',3',4,4',5-hexachlorobiphenyl co-treated with 2,4,5,2',4',5'-hexachlorobiphenyl co-treated with PCB 180 co-treated with APP protein modified form] results in decreased expression of DLG4 protein (PMID 26480858)
- [2,4,4'-trichlorobiphenyl co-treated with the compound co-treated with 2,4,5,2',5'-pentachlorobiphenyl co-treated with 2,2',3',4,4',5-hexachlorobiphenyl co-treated with 2,4,5,2',4',5'-hexachlorobiphenyl co-treated with PCB 180 co-treated with APP protein modified form] results in decreased expression of SYP protein (PMID 26480858)
- [2,4,4'-trichlorobiphenyl co-treated with the compound co-treated with 2,4,5,2',5'-pentachlorobiphenyl co-treated with 2,2',3',4,4',5-hexachlorobiphenyl co-treated with 2,4,5,2',4',5'-hexachlorobiphenyl co-treated with PCB 180] results in decreased expression of AQP1 mRNA (PMID 25510870)
- [2,4,4'-trichlorobiphenyl co-treated with the compound co-treated with 2,4,5,2',5'-pentachlorobiphenyl co-treated with 2,2',3',4,4',5-hexachlorobiphenyl co-treated with 2,4,5,2',4',5'-hexachlorobiphenyl co-treated with PCB 180] results in increased expression of ARFGAP1 mRNA (PMID 25510870)
- [2,4,4'-trichlorobiphenyl co-treated with the compound co-treated with 2,4,5,2',5'-pentachlorobiphenyl co-treated with 2,2',3',4,4',5-hexachlorobiphenyl co-treated with 2,4,5,2',4',5'-hexachlorobiphenyl co-treated with PCB 180] results in increased expression of ARHGAP11A mRNA (PMID 25510870)
- [2,4,4'-trichlorobiphenyl co-treated with the compound co-treated with 2,4,5,2',5'-pentachlorobiphenyl co-treated with 2,2',3',4,4',5-hexachlorobiphenyl co-treated with 2,4,5,2',4',5'-hexachlorobiphenyl co-treated with PCB 180] results in decreased expression of ARHGAP26 mRNA (PMID 25510870)
- [2,4,4'-trichlorobiphenyl co-treated with the compound co-treated with 2,4,5,2',5'-pentachlorobiphenyl co-treated with 2,2',3',4,4',5-hexachlorobiphenyl co-treated with 2,4,5,2',4',5'-hexachlorobiphenyl co-treated with PCB 180] results in increased expression of ARHGEF15 mRNA (PMID 25510870)
- [2,4,4'-trichlorobiphenyl co-treated with the compound co-treated with 2,4,5,2',5'-pentachlorobiphenyl co-treated with 2,2',3',4,4',5-hexachlorobiphenyl co-treated with 2,4,5,2',4',5'-hexachlorobiphenyl co-treated with PCB 180] results in decreased expression of ARHGEF33 mRNA (PMID 25510870)
- [2,4,4'-trichlorobiphenyl co-treated with the compound co-treated with 2,4,5,2',5'-pentachlorobiphenyl co-treated with 2,2',3',4,4',5-hexachlorobiphenyl co-treated with 2,4,5,2',4',5'-hexachlorobiphenyl co-treated with PCB 180] results in decreased expression of ARHGEF37 mRNA (PMID 25510870)
- [2,4,4'-trichlorobiphenyl co-treated with the compound co-treated with 2,4,5,2',5'-pentachlorobiphenyl co-treated with 2,2',3',4,4',5-hexachlorobiphenyl co-treated with 2,4,5,2',4',5'-hexachlorobiphenyl co-treated with PCB 180] results in decreased expression of ARHGEF38 mRNA (PMID 25510870)
- [2,4,4'-trichlorobiphenyl co-treated with the compound co-treated with 2,4,5,2',5'-pentachlorobiphenyl co-treated with 2,2',3',4,4',5-hexachlorobiphenyl co-treated with 2,4,5,2',4',5'-hexachlorobiphenyl co-treated with PCB 180] results in increased expression of ARHGEF39 mRNA (PMID 25510870)
- [2,4,4'-trichlorobiphenyl co-treated with the compound co-treated with 2,4,5,2',5'-pentachlorobiphenyl co-treated with 2,2',3',4,4',5-hexachlorobiphenyl co-treated with 2,4,5,2',4',5'-hexachlorobiphenyl co-treated with PCB 180] results in increased expression of ARHGEF7 mRNA (PMID 25510870)
- [2,4,4'-trichlorobiphenyl co-treated with the compound co-treated with 2,4,5,2',5'-pentachlorobiphenyl co-treated with 2,2',3',4,4',5-hexachlorobiphenyl co-treated with 2,4,5,2',4',5'-hexachlorobiphenyl co-treated with PCB 180] results in increased expression of ARID1A mRNA (PMID 25510870)
- [2,4,4'-trichlorobiphenyl co-treated with the compound co-treated with 2,4,5,2',5'-pentachlorobiphenyl co-treated with 2,2',3',4,4',5-hexachlorobiphenyl co-treated with 2,4,5,2',4',5'-hexachlorobiphenyl co-treated with PCB 180] results in increased expression of ARK2C mRNA (PMID 25510870)
- [2,4,4'-trichlorobiphenyl co-treated with the compound co-treated with 2,4,5,2',5'-pentachlorobiphenyl co-treated with 2,2',3',4,4',5-hexachlorobiphenyl co-treated with 2,4,5,2',4',5'-hexachlorobiphenyl co-treated with PCB 180] results in decreased expression of ARL16 mRNA (PMID 25510870)
- [2,4,4'-trichlorobiphenyl co-treated with the compound co-treated with 2,4,5,2',5'-pentachlorobiphenyl co-treated with 2,2',3',4,4',5-hexachlorobiphenyl co-treated with 2,4,5,2',4',5'-hexachlorobiphenyl co-treated with PCB 180] results in increased expression of ARSJ mRNA (PMID 25510870)
- [2,4,4'-trichlorobiphenyl co-treated with the compound co-treated with 2,4,5,2',5'-pentachlorobiphenyl co-treated with 2,2',3',4,4',5-hexachlorobiphenyl co-treated with 2,4,5,2',4',5'-hexachlorobiphenyl co-treated with PCB 180] results in decreased expression of ART4 mRNA (PMID 25510870)
- [2,4,4'-trichlorobiphenyl co-treated with the compound co-treated with 2,4,5,2',5'-pentachlorobiphenyl co-treated with 2,2',3',4,4',5-hexachlorobiphenyl co-treated with 2,4,5,2',4',5'-hexachlorobiphenyl co-treated with PCB 180] results in decreased expression of ARVCF mRNA (PMID 25510870)
- [2,4,4'-trichlorobiphenyl co-treated with the compound co-treated with 2,4,5,2',5'-pentachlorobiphenyl co-treated with 2,2',3',4,4',5-hexachlorobiphenyl co-treated with 2,4,5,2',4',5'-hexachlorobiphenyl co-treated with PCB 180] results in decreased expression of ASB16 mRNA (PMID 25510870)
- [2,4,4'-trichlorobiphenyl co-treated with the compound co-treated with 2,4,5,2',5'-pentachlorobiphenyl co-treated with 2,2',3',4,4',5-hexachlorobiphenyl co-treated with 2,4,5,2',4',5'-hexachlorobiphenyl co-treated with PCB 180] results in increased expression of ASF1B mRNA (PMID 25510870)
- [2,4,4'-trichlorobiphenyl co-treated with the compound co-treated with 2,4,5,2',5'-pentachlorobiphenyl co-treated with 2,2',3',4,4',5-hexachlorobiphenyl co-treated with 2,4,5,2',4',5'-hexachlorobiphenyl co-treated with PCB 180] results in decreased expression of ASIC2 mRNA (PMID 25510870)
- [2,4,4'-trichlorobiphenyl co-treated with the compound co-treated with 2,4,5,2',5'-pentachlorobiphenyl co-treated with 2,2',3',4,4',5-hexachlorobiphenyl co-treated with 2,4,5,2',4',5'-hexachlorobiphenyl co-treated with PCB 180] results in decreased expression of ASIC4 mRNA (PMID 25510870)
- [2,4,4'-trichlorobiphenyl co-treated with the compound co-treated with 2,4,5,2',5'-pentachlorobiphenyl co-treated with 2,2',3',4,4',5-hexachlorobiphenyl co-treated with 2,4,5,2',4',5'-hexachlorobiphenyl co-treated with PCB 180] results in decreased expression of ASPA mRNA (PMID 25510870)
- [2,4,4'-trichlorobiphenyl co-treated with the compound co-treated with 2,4,5,2',5'-pentachlorobiphenyl co-treated with 2,2',3',4,4',5-hexachlorobiphenyl co-treated with 2,4,5,2',4',5'-hexachlorobiphenyl co-treated with PCB 180] results in decreased expression of ASPH mRNA (PMID 25510870)
- [2,4,4'-trichlorobiphenyl co-treated with the compound co-treated with 2,4,5,2',5'-pentachlorobiphenyl co-treated with 2,2',3',4,4',5-hexachlorobiphenyl co-treated with 2,4,5,2',4',5'-hexachlorobiphenyl co-treated with PCB 180] results in increased expression of ASPM mRNA (PMID 25510870)
- [2,4,4'-trichlorobiphenyl co-treated with the compound co-treated with 2,4,5,2',5'-pentachlorobiphenyl co-treated with 2,2',3',4,4',5-hexachlorobiphenyl co-treated with 2,4,5,2',4',5'-hexachlorobiphenyl co-treated with PCB 180] results in increased expression of ASXL3 mRNA (PMID 25510870)
- [2,4,4'-trichlorobiphenyl co-treated with the compound co-treated with 2,4,5,2',5'-pentachlorobiphenyl co-treated with 2,2',3',4,4',5-hexachlorobiphenyl co-treated with 2,4,5,2',4',5'-hexachlorobiphenyl co-treated with PCB 180] results in increased expression of ATAD2B mRNA (PMID 25510870)
- [2,4,4'-trichlorobiphenyl co-treated with the compound co-treated with 2,4,5,2',5'-pentachlorobiphenyl co-treated with 2,2',3',4,4',5-hexachlorobiphenyl co-treated with 2,4,5,2',4',5'-hexachlorobiphenyl co-treated with PCB 180] results in increased expression of ATAD5 mRNA (PMID 25510870)
- [2,4,4'-trichlorobiphenyl co-treated with the compound co-treated with 2,4,5,2',5'-pentachlorobiphenyl co-treated with 2,2',3',4,4',5-hexachlorobiphenyl co-treated with 2,4,5,2',4',5'-hexachlorobiphenyl co-treated with PCB 180] results in increased expression of ATM mRNA (PMID 25510870)
- [2,4,4'-trichlorobiphenyl co-treated with the compound co-treated with 2,4,5,2',5'-pentachlorobiphenyl co-treated with 2,2',3',4,4',5-hexachlorobiphenyl co-treated with 2,4,5,2',4',5'-hexachlorobiphenyl co-treated with PCB 180] results in increased expression of ATM protein (PMID 25510870)

Compound: 2,5,2',5'-tetrachlorobiphenyl (MeSH C009407)
